MNXR197639: cyanidin 3-O-glactoside 2"-O-xyloside glucosykltransferase

Reaction: UDP + cyanidin 3-O-(6-O-glucosyl-2-O-xylosylgalactoside) betaine = UDP-alpha-D-glucose + cyanidin 3-O-[beta-D-xylosyl-(1->2)-beta-D-galactoside]
Mass and charge balanced.
Compounds:
- UDP (MNXM1102128; chebi:58223), C9H11N2O12P2, charge -3, SMILES O=C1C=CN([C@@H]2O[C@H](COP(=O)([O-])OP(=O)([O-])[O-])[C@@H](O)[C@H]2O)C(=O)N1
- cyanidin 3-O-(6-O-glucosyl-2-O-xylosylgalactoside) betaine (MNXM1368532; chebi:77771), C32H38O20, charge 0, SMILES [O-]C1=CC(O)=CC2=[O+]C(C3=CC(O)=C(O)C=C3)=C(O[C@@H]3O[C@H](CO[C@@H]4O[C@H](CO)[C@@H](O)[C@H](O)[C@H]4O)[C@H](O)[C@H](O)[C@H]3O[C@@H]3OC[C@@H](O)[C@H](O)[C@H]3O)C=C12
- UDP-alpha-D-glucose (MNXM1364019; chebi:58885), C15H22N2O17P2, charge -2, SMILES O=C1C=CN([C@@H]2O[C@H](COP(=O)([O-])OP(=O)([O-])O[C@H]3O[C@H](CO)[C@@H](O)[C@H](O)[C@H]3O)[C@@H](O)[C@H]2O)C(=O)N1
- cyanidin 3-O-[beta-D-xylosyl-(1->2)-beta-D-galactoside] (MNXM1368791; chebi:71516), C26H27O15, charge -1, SMILES [O-]C1=CC2=[O+]C(C3=CC(O)=C(O)C=C3)=C(O[C@@H]3O[C@H](CO)[C@H](O)[C@H](O)[C@H]3O[C@@H]3OC[C@@H](O)[C@H](O)[C@H]3O)C=C2C([O-])=C1
EC numbers: 2.4.1

The same reaction in each source database:
- MetaCyc RXN-15321 (cyanidin 3-O-glactoside 2"-O-xyloside glucosykltransferase): UDP-alpha-D-glucose + cyanidin 3-O-[beta-D-xylosyl-(1->2)]-beta-D-galactoside => cyanidin 3-O-[beta-D-glucosyl-(1->6)]-[beta-D-xylosyl-(1->2)]-beta-D-galactoside + UDP + H+
